EC 3.1.8.2: diisopropyl-fluorophosphatase (BRENDA) (part 3 of 4)
Reaction: diisopropyl fluorophosphate + H2O = Diisopropyl phosphate + fluoride

Latifi, A.M.; Karami, A.; Khodi, S. Efficient surface display of diisopropylfluorophosphatase (DFPase) in E. coli for biodegradation of toxic organophosphorus compounds (DFP and Cp) (2015), Appl. Biochem. Biotechnol., 177, 624-636 .
Organisms: Loligo vulgaris
Protein: Q7SIG4
Natural substrates and products: diisopropyl fluorophosphate + H2O -> diisopropyl phosphate + fluoride; the diisopropylfluorophosphatase (DFPase) from the ganglion and brain of Loligo vulgaris acts on P-F bonds present in some organophosphorus pesticides (OPs)
Substrates and products: diethyl-paraoxon + H2O -> diethyl phosphate + 4-nitrophenol (reaction of EC 3.1.8.1, paraoxonase)
Metals and ions: Co2+ (activates)
Activators (+): presence of glucose-mineral-salt (GMS) supplemented with tryptone and 100 mg/l Co2+ ion increases the specific activity of the recombinant enzyme
KM: Michaelis-Menten kinetics
Specific activity: a maximum number of 53560000 molecules of diisopropyl fluorophosphate is hydrolyzed per minute per whole cell in the presence of glucose-mineral-salt (GMS) supplemented with tryptone and 100 ppm Co2+ ion. 34.69 U/ml with substrate paraoxon, pH 7.2, 30°C; 382.39 µmol/min/mg (purified recombinant engineered His-tagged InaV-N-DFPase enzyme, substrate paraoxon, pH 7.2, 30°C)
Source tissue: brain; ganglion
Variants: intracellular production of organophosphorus pesticides (OPs)-degrading enzymes or the use of native bacteria and fungi leads to a low degradation rate of OPs due to a mass transfer issue which reduces the overall catalytic efficiency. To overcome this challenge, DFPase is expressed on the surface of Escherichia coli for the first time by employing the N-terminal domain of the ice nucleation protein (InaV-N) as an anchoring motif. The recombinant DFPase is successfully located on the outer membrane and shows a significant ability for the biodegradation of diisopropylfluorophosphate (DFP) with a specific activity of 500 U/mg of wet cell weight. The recombinant cells can also degrade chlorpyrifos. No enzyme activity is measured by the fluoride ion-selective electrode in the control sample, inner membrane fraction, or cytoplasm fraction of pET-28a-InaV-N-DFPase cells. High potential of the InaV-N anchoring domain to produce an engineered bacterium that can be used in the bioremediation of pesticide-contaminated environments
Subunits: x * 56847, wild-type enzyme, sequence calculation, x * 55000, recombinant wild-type enzyme, SDS-PAGE, x * 77000, recombinant engineered His-tagged InaV-N-DFPase enzyme, SDS-PAGE
pH optimum: 7.2 (assay at)
Temperature optimum: very low activity of whole cells at 60°C; 30 °C (recombinant enzyme)
Cloning: recombinant expression of His-tagged wild-type and engineered enzymes in Escherichia coli strain BL21 (IDE3) pLysS
Purification: recombinant His-tagged wild-type and engineered enzymes from Escherichia coli strain BL21 (IDE3) pLysS
Application: environmental protection (the engineered bacterium, prepared with an N-terminal domain of the ice nucleation protein (InaV-N) as an anchoring motif on cell surface of expressing bacteria, can be used in the bioremediation of pesticide-contaminated environments)
Names used: DFPase; diisopropylfluorophosphatase; cf. EC 3.1.8.1

Tripathy, R.K.; Aggarwal, G.; Bajaj, P.; Kathuria, D.; Bharatam, P.V.; Pande, A.H. Towards understanding the catalytic mechanism of human paraoxonase 1 experimental and in silico mutagenesis studies (2017), Appl. Biochem. Biotechnol., 182, 1642-1662 .
Organisms: Homo sapiens
Protein: PON1 (P27169)
Reaction and mechanism: diisopropyl fluorophosphate + H2O = diisopropyl phosphate + fluoride (molecular details of the catalytic mechanism of h-PON1)
Natural substrates and products: chlorpyrifos oxon + H2O -> diethyl phosphate + 3,5,6-trichloropyridin-2-ol; diisopropyl fluorophosphate + H2O -> diisopropyl phosphate + fluoride
Substrates and products: chlorpyrifos oxon + H2O -> diethyl phosphate + 3,5,6-trichloropyridin-2-ol (i.e. CPO, a metabolite of chlorpyrifos that is used as a pesticide in agriculture industry); diethyl-paraoxon + H2O -> diethyl phosphate + 4-nitrophenol (reaction of EC 3.1.8.1); diisopropyl fluorophosphate + H2O -> diisopropyl phosphate + fluoride (highly toxic structural analogue of G-class type of nerve agents); the enzyme is also active with substrates of EC 3.1.1.81, quorum-quenching N-acyl-homoserine lactonase, and EC 3.1.8.1, paraoxonase, hydrolyzing organophosphorus compounds. Measurement of N-oxodecanoyl-DL-homoserine lactone (3O-C10AHL)-hydrolyzing activity (EC 3.1.1.81) of recombinant h-PON1 enzymes is determined by using a recombinant quorum-sensing reporter Escherichia coli strain; phenyl acetate + H2O -> phenol + acetate
Metals and ions: Ca2+ (dependent on)
Inhibitors (-): 2-hydroxyquinoline (a specific reversible competitive inhibitor of h-PON1 that is known to bind in the active site of the enzyme and inhibit the hydrolytic activities of the enzyme)
Function: malfunction (insufficient organophosphate-hydrolyzing activity of native enzyme affirms the urgent need to develop improved variant(s) having enhanced organophosphate-hydrolyzing activity. Enzyme mutants show altered substrate specificity with increased activity against paraoxon and lactone substrates, overview); h-PON1 is a polymorphic enzyme. Molecular docking analysis, homology modelling, overview; physiological function (human paraoxonase 1 (h-PON1) is a serum enzyme that can hydrolyze a variety of substrates, including organophosphate (OP) compounds. PON1 can hydrolyze and inactivate a variety of organophosphate (OP) compounds, including certain OP pesticides and nerve agents (NAs). It is a potential candidate for the development of antidote against OP poisoning in humans. The enzyme possesses anti-inflammatory, anti-oxidative, anti-diabetic and quorum sensor-hydrolyzing activities, it is proposed that the lactonase activity of the enzyme is important for these defensive roles, cf. EC 3.1.1.81)
Source tissue: serum
Variants: H115W/R192K (site-directed mutagenesis, the mutant shows altered substrate specificity compared to wild-type); H115W/R192K/A137T (site-directed mutagenesis, the mutant shows altered substrate specificity compared to wild-type); H115W/R192K/A137T/D94H/S211T (site-directed mutagenesis, the mutant shows altered substrate specificity compared to wild-type); H115W/R192K/A137T/L130F (site-directed mutagenesis, the mutant shows altered substrate specificity compared to wild-type); H115W/R192K/A137T/M127I/D263H (site-directed mutagenesis, the mutant shows altered substrate specificity compared to wild-type); H115W/R192K/A137T/S81R/P165A (site-directed mutagenesis, the mutant shows altered substrate specificity compared to wild-type); L55M (natural polymorphism, the polymorphism at the 55th position of h-PON1 does not affect the catalytic properties of the enzyme); h-PON1 is a polymorphic enzyme. A random mutagenesis approach is used to increase the organophosphate (OP)-hydrolyzing activity of recombinant enzyme h-PON1. The mutants not only show a 10-340fold increased OP-hydrolyzing activity against different OP substrates but also exhibit differential lactonase and arylesterase activities, molecular docking studies, overview. Random mutagenesis using Escherichia coli XL-1 Red mutator strain. All mutations result in a considerable decrease in the delta-valerolactone-hydrolyzing activity of the enzyme; R192E (natural polymorphism, polymorphism at position 192 plays an important role in determining the substrate specificity and catalytic efficiency of the enzyme)
Subunits: x * 45000, about, SDS-PAGE; features observed in the structure of PON1, i.e. the six-bladed beta-propeller scaffold, the three alpha-helices at the top of the propeller and the putative calcium-binding residues, are well conserved in the modelled structures
pH optimum: 8 (assay at)
Temperature optimum: 25 °C (assay at)
Cloning: gene PON1, recombinant expression of wild-type and mutant enzymes in Escherichia coli strain BL21(DE3) in inclusion bodies, subcloning in Escherichia coli strain DH5alpha
Purification: recombinant wild-type and mutant enzymes refolded from Escherichia coli strain BL21(DE3) inclusion bodies by ion exchange chromatography
Renaturation: refolding of recombinant wild-type and mutant enzymes from Escherichia coli strain BL21(DE3) inclusion bodies. The recombinant proteins are refolded to their active form by in vitro refolding, and the active protein present in the refolding reaction mixture is further purified
Application: medicine (human paraoxonase 1 (h-PON1) is a potential candidate for the development of antidote against organophosphate (OP) compounds poisoning in humans. Insufficient organophosphate-hydrolyzing activity of native enzyme affirms the urgent need to develop improved variant(s) having enhanced organophosphate-hydrolyzing activity)
Names used: h-PON1; cf. EC 3.1.8.1 and EC 3.1.1.81; paraoxonase 1

Goldsmith, M.; Eckstein, S.; Ashani, Y.; Greisen, P.; Leader, H.; Sussman, J.L.; Aggarwal, N.; Ovchinnikov, S.; Tawfik, D.S.; Baker, D.; Thiermann, H.; Worek, F. Catalytic efficiencies of directly evolved phosphotriesterase variants with structurally different organophosphorus compounds in vitro (2016), Arch. Toxicol., 90, 2711-2724 .
Organisms: Brevundimonas diminuta
Protein: opd (P0A434)
Substrates and products: (RS)-propan-2-yl methylphosphonofluoridate + H2O -> propan-2-yl methylphosphonate + fluoride (i.e. sarin); 3-[fluoro(methyl)phosphoryl]oxy-2,2-dimethylbutane + H2O -> 3,3-dimethylbutan-2-yl methylphosphonate + fluoride (i.e. soman); ethyl dimethylphosphoramidocyanidate + H2O -> ? (i.e. tabun); ethyl dimethylphosphoramidocyanidate + H2O -> ethyl hydrogen dimethylphosphoramidate + HCN (i.e. tabun); the enzyme also exhibits activity of EC 3.1.8.1, aryldialkylphosphatase, as well as of EC 3.1.8.2, diisopropyl-fluorophosphatase. Enzyme-substrate docking study, overview
Metals and ions: Zn2+ (required)
KM: reaction kinetics of wild-type and mutant enzymes, overview
Variants: a PTE mutant dubbed C23 is engineered, exhibiting reversed stereoselectivity and high catalytic efficiency (kcat/KM) for the hydrolysis of the toxic enantiomers of nerve agents VX, CVX, and VR. The other mutants A53, IV-A1, IV-H3, B141, and RD1-G83 are less effective, activities and mutant-substrate docking, overview. The only exception is IV-A1 with amiton. Most variants are highly efficient when hydrolyzing N,N-diisopropyl substrates and are 2fold less efficient with N,N-diethyl substrates and 5fold less efficient with N,N-dimethyl substrates
pH optimum: 8 (assay at)
Temperature optimum: 30 °C (assay at)
Cloning: gene opd, recombinant expression of wild-type and mutant MBP-tagged enzymes in Escherichia coli strain BL21(DE3)
Application: the organophosphorus-hydrolyzing enzymes, such as Brevundimonas diminuta phosphotriesterase (PTE), are used for development of alternative catalytic bioscavengers to treat organophosphorus agents, e.g. pesticides and warfare agents, intoxications of humans
Names used: cf. EC 3.1.8.1; OP-hydrolyzing enzyme; opd; organophosphorus-hydrolyzing enzyme; PTES5

Allahyari, H.; Latifi, A. Diisopropyl-fluorophosphatase as a catalytic bioscavenger (2016), J. Appl. Biotechnol. Rep., 3, 477-482 .
Organisms: Loligo vulgaris
Protein: Q7SIG4
Reaction and mechanism: diisopropyl fluorophosphate + H2O = diisopropyl phosphate + fluoride (analysis of the catalytic reaction mechanism of the enzyme. Proposed mechanism for phosphoenzyme intermediate formation involving Asp229 as the nucleophile. (i) Asp229 attacks the phosphorus center of DFP to form a pentavalent intermediate and (ii) the P-F bond dissociates to form a tetrahedral phosphoenzyme intermediate. Hydrolysis of the phosphoenzyme intermediate is not shown. And proposed mechanism for hydrolysis involving an activated water as the nucleophile. (i) Asp229 abstracts a proton from a water molecule either stepwise or in concert as (ii) water attacks the phosphorus center, (iii) Glu21 abstracts a proton either stepwise or in concert as water forms a bond with phosphorus, and (iv) the P-F bond dissociates)
Natural substrates and products: diisopropyl-fluorophosphatase (DFPase) from Loligo vulgaris is highly stable and robust biocatalyst for the hydrolysis of various chemical warfare agents such as sarin, soman, tabun, but no natural substrate for DFPase has been identified to date
Substrates and products: (RS)-propan-2-yl methylphosphonofluoridate + H2O -> isopropyl phosphate methylphosphonate + fluoride (i.e. sarin); 3-[fluoro(methyl)phosphoryl]oxy-2,2-dimethylbutane + H2O -> 3,3-dimethylbutan-2-yl methylphosphonate + fluoride (i.e. soman); chlorpyrifos + H2O -> ?; cyclohexylmethylphosphonofluoridate + H2O -> cyclohexyl methylphosphonate + fluoride (i.e. cyclosarin); diisopropyl fluorophosphate + H2O -> diisopropyl phosphate + fluoride; ethyl dimethylphosphoramidocyanidate + H2O -> ? (i.e. tabun); the enzyme is not hydrolytically active against compounds with P-O or P-S leaving group bonds, except for some soman derivatives, and shows no efficient hydrolytic activity against lactones or esters
Metals and ions: Ca2+ (required, metal center ligation of DFPase, structure overview)
Function: in detoxification of nerve gas compounds or pesticides in the human body, due to non-human origin of the enzyme, immunological reactions occur when it is injected into body. In order to using DFPase as in vivo detoxifying agent, some manipulations to augment of its efficiency and to decrease of immunogenic problems are needed. Modifications such as PEGylation is one of the possible solutions to conquer these problems
Source tissue: brain; ganglion
Post-translational modification: side-chain modification (covalent attachment of polyethylene glycol (PEG) chains to enzymes is a prominent solution to overcome these issues. PEGylation enlarges the hydrodynamic radius of proteins and shields its surface. PEG modification increases the stability against proteases, reduces immunogenicity, and delays renal excretion significantly leading to prolonged half-life, reduced side effects, and increased pharmacological efficiency)
Subunits: the molecular conformation of DFPase is similar to other phosphotriesterases such as paraoxonase 1 (PON1, EC 3.1.8.1)
Application: environmental protection (enzyme DFPase can be used as in vivo detoxifying agent for elimination of organophosphorus chemicals, used as pesticides and warfare nerve agent, e.g. sarin, soman, or tabun); medicine (enzyme DFPase can be used as in vivo detoxifying agent for elimination of organophosphorus chemicals, used as pesticides and warfare nerve agent, e.g. sarin, soman, or tabun)
Names used: DFPase

Zhang, H.; Yang, L.; Ma, Y.Y.; Zhu, C.; Lin, S.; Liao, R.Z. Theoretical studies on catalysis mechanisms of serum paraoxonase 1 and phosphotriesterase diisopropyl fluorophosphatase suggest the alteration of substrate preference from paraoxonase to DFP (2018), Molecules, 23, 1660.
Organisms: Loligo vulgaris
Protein: Q7SIG4
Reaction and mechanism: diisopropyl fluorophosphate + H2O = diisopropyl phosphate + fluoride (catalytic reaction mechanism involving residue Asp269, molecular dynamics and modelling, overview)
Natural substrates and products: diisopropyl fluorophosphate + H2O -> diisopropyl phosphate + fluoride
Substrates and products: (RS)-propan-2-yl methylphosphonofluoridate + H2O -> isopropyl phosphate methylphosphonate + fluoride (i.e. sarin); 3-[fluoro(methyl)phosphoryl]oxy-2,2-dimethylbutane + H2O -> 3,3-dimethylbutan-2-yl methylphosphonate + fluoride (i.e. soman); cyclohexyl methylphosphonofluoridate + H2O -> cyclohexyl methylphosphonate + fluoride (i.e. cyclosarin); ethyl dimethylphosphoramidocyanidate + H2O -> ? (i.e. tabun); the squid phosphotriesterase diisopropyl fluorophosphatase (DFPase) from Loligo vulgaris shows relatively specific substrate preference, efficiently catalyzing the hydrolysis of diisopropyl fluorophosphate (DFP) and G-type nerve agents, including tabun (GA), sarin (GB), soman (GD), and cyclohexyl sarin (GF). The detoxification of the organophosphorous agent is achieved by the hydrolytic reaction producing a phosphate or phosphonate and a fluoride ion. The DFPase from squid central nervous system shows strong preference for the hydrolysis of P-F or P-CN bonds, which are absent in natural compounds
Metals and ions: Ca2+ (dependent on, PTE Ca2+ binding structure comparisons); Zn2+ (required)
Function: evolution (the phosphotriesterase activity development between PON1, EC 3.1.8.1, and DFPase, EC 3.1.8.2, is investigated by using the hybrid density functional theory method B3LYP. Structure comparisons of evolutionarily related enzymes show that the mutation of Asn270 leads to the catalytic Ca2+ ion indirectly connecting the buried structural Ca2+ ion via hydrogen bonds in DFPase. It can reduce the plasticity of enzymatic structure, and possibly change the substrate preference from paraoxon (preferred substrate of PON1) to DFP (preferred substrate of DFPase), which implies an evolutionary transition from mono- to dinuclear catalytic centers, enzyme catalysis mechanism from an evolutionary perspective, overview); the phosphotriesterase diisopropyl fluorophosphatase (DFPase) is a calcium-dependent beta-propeller protein. PON1, EC 3.1.8.1, and DFPase, EC 3.1.8.2, seem to employ similar catalytic mechanisms as phosphotriesterase, due to their structural similarities of active sites. The attacking nucleophile for phosphotriester hydrolysis is identified to be an activated water molecule, with the nucleophile attacking the phosphorus center. The E53Q and D269N mutants in PON1 both possess measurable lactonase and paraoxonase activity, and mutation studies combined with related molecular dynamics simulations suggest that the water activated by Glu53 and Asp269 is the most likely attacking nucleophile. Analysis of the rate-determining reaction step of the organophosphorus compound hydrolysis catalyzed both by DFPase and PON1. Structure-function relationship, overview. Active site structure of DFPase (PDB ID 2GVW) and substrate docking; physiological function (the squid phosphotriesterase diisopropyl fluorophosphatase (DFPase) from Loligo vulgaris shows relatively specific substrate preference, efficiently catalyzing the hydrolysis of diisopropyl fluorophosphate (DFP) and G-type nerve agents, including tabun (GA), sarin (GB), soman (GD), and cyclohexyl sarin (GF). The detoxification of the organophosphorous (OP) agent is achieved by the hydrolytic reaction producing a phosphate or phosphonate and a fluoride ion)
Source tissue: central nervous system
Cloning: phylogenetic analysis
Names used: DFPase; diisopropyl fluorophosphatase; phosphotriesterase

Li, D.; Zhang, Y.; Song, H.; Lu, L.; Liu, D.; Yuan, Y. Aminoalcohol-induced activation of organophosphorus hydrolase (OPH) towards diisopropylfluorophosphate (DFP) (2017), PLoS ONE, 12, e0169937 .
Organisms: Sphingobium fuliginis
Protein: opd (P0A433) (formerly Flavobacterium sp. strain ATCC 27551)
Natural substrates and products: diisopropyl fluorophosphate + H2O -> diisopropyl phosphate + fluoride (an analogue molecule of G-type warfare agents)
Substrates and products: (RS)-propan-2-yl methylphosphonofluoridate + H2O -> isopropyl phosphate methylphosphonate + fluoride (i.e. sarin); 3-[fluoro(methyl)phosphoryl]oxy-2,2-dimethylbutane + H2O -> Pinacolyl methylphosphonate + fluoride (i.e. soman); diethyl fluorophosphate + H2O -> diethyl phosphate + fluoride; diisopropyl fluorophosphate + H2O -> diisopropyl phosphate + fluoride; the substrates of enzyme OPH include organophosphate insecticides paraoxon, parathion, methylparathion, coumaphos, and diazinon, as well as potent nerve agents sarin, soman, and their analogue diisopropylfluorophosphate (DFP), cf. EC 3.1.8.1 and 3.1.8.2
Metals and ions: the binuclear metal center, comprised of either two equivalents of Zn2+ in the native enzyme or mixed metal ions Cd2+, Co2+, Mn2+, and Ni2+ in the metal-substituted catalysts, which generates the activated water molecules that initiate nucleophilic attack on the phosphorus atom of the substrate, resulting in the cleavage of phosphoester bond and the release of leaving group; Zn2+ (required two equivalents of Zn2+ per native enzyme molecule)
Activators (+): 1,1',1''-nitrilotri(propan-2-ol); 1-amino-2-propanol; 2-amino-2-methyl-1-propanol; diethanolamine; Monoethanolamine; organophosphorus hydrolase (OPH)-catalyzed hydrolysis of diisopropylfluorophosphate (DFP), an analogue molecule of G-type warfare agents, is activated by aminoalcohols. OPH reaction are remarkably increased in the buffers containing aminoalcohols with C2 between nitrogen and oxygen in their structures, including triethanolamine (TEA), diethanolamine, monoethanolamine, 1-amino-2-propanol, 2-amino-2-methyl-1-propanol, and triisopropanolamine. The activation of OPH by aminoalcohol buffers can be attributed to the reduction of fluoride inhibition, which would be beneficial to the hydrolase-based detoxification of organophosphofluoridate; triethanolamine (best activator, EDTA abolishes the triethanolamine-induced activation of enzyme OPH)
Inhibitors (-): EDTA (inhibits wild-type and mutant enzymes at 50 mM); fluoride (product fluoride effectively inhibits organophosphorus hydrolase-catalyzed hydrolysis of diisopropylfluorophosphate (DFP) by a linear mixed inhibition, which is partially released by triethanolamine adding at initial or later reaction stage); the activation of organophosphorus hydrolase by aminoalcohol buffers can be attributed to the reduction of fluoride inhibition, which would be beneficial to the hydrolase-based detoxification of organophosphofluoridate
Ki: 3.21 mM for fluoride (pH 8.0, 25°C, recombinant wild-type enzyme); 5.17 mM for fluoride (pH 8.0, 25°C, recombinant wild-type enzyme, with 100 mM triethanolamine); 5.45 mM for fluoride (pH 8.0, 25°C, recombinant wild-type enzyme, with 200 mM triethanolamine); 7.51 mM for fluoride (pH 8.0, 25°C, recombinant wild-type enzyme, with 300 mM triethanolamine)
KM: Michaelis-Menten kinetic analysis, substrate diisopropyl fluorophosphate in presence of aminoalcohol activators; 2.92 mM for diisopropyl fluorophosphate (pH 8.0, 25°C, recombinant wild-type enzyme, with 300 mM 1-amino-2-propanol); 2.95 mM for diisopropyl fluorophosphate (pH 8.0, 25°C, recombinant wild-type enzyme, with 300 mM 2-amino-2-methyl-1-propanol); 2.99 mM for diisopropyl fluorophosphate (pH 8.0, 25°C, recombinant wild-type enzyme, with 1 mM NaF); 3.01 mM for diisopropyl fluorophosphate (pH 8.0, 25°C, recombinant wild-type enzyme); 3.08 mM for diisopropyl fluorophosphate (pH 8.0, 25°C, recombinant wild-type enzyme, with 300 mM ethanol); 3.1 mM for diisopropyl fluorophosphate (pH 8.0, 25°C, recombinant mutant F132Y/L140Y); 3.15 mM for diisopropyl fluorophosphate (pH 8.0, 25°C, recombinant wild-type enzyme, with 400 mM monoethanolamine); 3.18 mM for diisopropyl fluorophosphate (pH 8.0, 25°C, recombinant wild-type enzyme, with 300 mM methanol); 3.2 mM for diisopropyl fluorophosphate (pH 8.0, 25°C, recombinant mutant F132Y); 3.2 mM for diisopropyl fluorophosphate (pH 8.0, 25°C, recombinant mutant L140Y); 3.35 mM for diisopropyl fluorophosphate (pH 8.0, 25°C, recombinant wild-type enzyme, with 400 mM diethanolamine); 3.38 mM for diisopropyl fluorophosphate (pH 8.0, 25°C, recombinant wild-type enzyme, with 300 mM glycerol); 3.57 mM for diisopropyl fluorophosphate (pH 8.0, 25°C, recombinant wild-type enzyme, with 2 mM NaF); 3.87 mM for diisopropyl fluorophosphate (pH 8.0, 25°C, recombinant wild-type enzyme, with 200 mM thiodipropanol and 1 mM NaF); 3.97 mM for diisopropyl fluorophosphate (pH 8.0, 25°C, recombinant wild-type enzyme, with 300 mM thiodiglycol); 4 mM for diisopropyl fluorophosphate (pH 8.0, 25°C, recombinant mutant F132Y/L140Y, with 300 mM triethanolamine); 4.06 mM for diisopropyl fluorophosphate (pH 8.0, 25°C, recombinant wild-type enzyme, with 300 mM thiodipropanol and 1 mM NaF); 4.1 mM for diisopropyl fluorophosphate (pH 8.0, 25°C, recombinant wild-type enzyme, with 300 mM triethanolamine); 4.17 mM for diisopropyl fluorophosphate (pH 8.0, 25°C, recombinant wild-type enzyme, with 300 mM methylamine and 300 mM ethanol); 4.2 mM for diisopropyl fluorophosphate (pH 8.0, 25°C, recombinant mutant F132Y, with 300 mM triethanolamine); 4.21 mM for diisopropyl fluorophosphate (pH 8.0, 25°C, recombinant wild-type enzyme, with 300 mM triisopropanolamine); 4.23 mM for diisopropyl fluorophosphate (pH 8.0, 25°C, recombinant wild-type enzyme, with 100 mM thiodipropanol and 1 mM NaF); 4.32 mM for diisopropyl fluorophosphate (pH 8.0, 25°C, recombinant wild-type enzyme, with 300 mM ethylamine and 300 mM ethanol); 4.32 mM for diisopropyl fluorophosphate (pH 8.0, 25°C, recombinant wild-type enzyme, with 400 mM triethanolamine); 4.41 mM for diisopropyl fluorophosphate (pH 8.0, 25°C, recombinant wild-type enzyme, with 300 mM diethylamine and 300 mM ethanol); 4.44 mM for diisopropyl fluorophosphate (pH 8.0, 25°C, recombinant wild-type enzyme, with 300 mM methylamine); 4.45 mM for diisopropyl fluorophosphate (pH 8.0, 25°C, recombinant wild-type enzyme, with 3 mM NaF); 4.45 mM for diisopropyl fluorophosphate (pH 8.0, 25°C, recombinant wild-type enzyme, with 300 mM triethylamine and 300 mM ethanol); 4.5 mM for diisopropyl fluorophosphate (pH 8.0, 25°C, recombinant mutant L140Y, with 300 mM triethanolamine); 4.52 mM for diisopropyl fluorophosphate (pH 8.0, 25°C, recombinant wild-type enzyme, with 300 mM triethylamine); 4.54 mM for diisopropyl fluorophosphate (pH 8.0, 25°C, recombinant wild-type enzyme, with 200 mM thiodipropanol and 2 mM NaF); 4.56 mM for diisopropyl fluorophosphate (pH 8.0, 25°C, recombinant wild-type enzyme, with 300 mM ethylamine); 4.58 mM for diisopropyl fluorophosphate (pH 8.0, 25°C, recombinant wild-type enzyme, with 300 mM thiodipropanol and 2 mM NaF); 4.61 mM for diisopropyl fluorophosphate (pH 8.0, 25°C, recombinant wild-type enzyme, with 300 mM 3-amino-1-propanol); 4.67 mM for diisopropyl fluorophosphate (pH 8.0, 25°C, recombinant wild-type enzyme, with 300 mM diethylamine)
KM: 4.77 mM for diisopropyl fluorophosphate (pH 8.0, 25°C, recombinant wild-type enzyme, with 300 mM thiodipropanol); 4.87 mM for diisopropyl fluorophosphate (pH 8.0, 25°C, recombinant wild-type enzyme, with 100 mM thiodipropanol and 2 mM NaF); 4.89 mM for diisopropyl fluorophosphate (pH 8.0, 25°C, recombinant wild-type enzyme, with 300 mM thiodipropanol and 3 mM NaF); 5.04 mM for diisopropyl fluorophosphate (pH 8.0, 25°C, recombinant wild-type enzyme, with 200 mM thiodipropanol and 3 mM NaF); 5.58 mM for diisopropyl fluorophosphate (pH 8.0, 25°C, recombinant wild-type enzyme, with 100 mM thiodipropanol and 3 mM NaF)
kcat: 0.0115 s-1 for diisopropyl fluorophosphate (pH 8.0, 25°C, recombinant wild-type enzyme, with 300 mM glycerol); 0.0117 s-1 for diisopropyl fluorophosphate (pH 8.0, 25°C, recombinant wild-type enzyme); 0.0123 s-1 for diisopropyl fluorophosphate (pH 8.0, 25°C, recombinant wild-type enzyme, with 300 mM ethanol); 0.0123 s-1 for diisopropyl fluorophosphate (pH 8.0, 25°C, recombinant wild-type enzyme, with 300 mM methanol); 0.0142 s-1 for diisopropyl fluorophosphate (pH 8.0, 25°C, recombinant wild-type enzyme, with 300 mM 3-amino-1-propanol); 0.0148 s-1 for diisopropyl fluorophosphate (pH 8.0, 25°C, recombinant wild-type enzyme, with 300 mM triethylamine); 0.0151 s-1 for diisopropyl fluorophosphate (pH 8.0, 25°C, recombinant wild-type enzyme, with 300 mM thiodipropanol); 0.0155 s-1 for diisopropyl fluorophosphate (pH 8.0, 25°C, recombinant wild-type enzyme, with 300 mM triethylamine and 300 mM ethanol); 0.0163 s-1 for diisopropyl fluorophosphate (pH 8.0, 25°C, recombinant wild-type enzyme, with 300 mM diethylamine); 0.0178 s-1 for diisopropyl fluorophosphate (pH 8.0, 25°C, recombinant wild-type enzyme, with 300 mM diethylamine and 300 mM ethanol); 0.018 s-1 for diisopropyl fluorophosphate (pH 8.0, 25°C, recombinant wild-type enzyme, with 300 mM ethylamine); 0.0193 s-1 for diisopropyl fluorophosphate (pH 8.0, 25°C, recombinant wild-type enzyme, with 300 mM methylamine); 0.0195 s-1 for diisopropyl fluorophosphate (pH 8.0, 25°C, recombinant wild-type enzyme, with 300 mM 1-amino-2-propanol); 0.0195 s-1 for diisopropyl fluorophosphate (pH 8.0, 25°C, recombinant wild-type enzyme, with 300 mM ethylamine and 300 mM ethanol); 0.0209 s-1 for diisopropyl fluorophosphate (pH 8.0, 25°C, recombinant wild-type enzyme, with 400 mM monoethanolamine); 0.0211 s-1 for diisopropyl fluorophosphate (pH 8.0, 25°C, recombinant wild-type enzyme, with 300 mM 2-amino-2-methyl-1-propanol); 0.0216 s-1 for diisopropyl fluorophosphate (pH 8.0, 25°C, recombinant wild-type enzyme, with 300 mM methylamine and 300 mM ethanol); 0.0295 s-1 for diisopropyl fluorophosphate (pH 8.0, 25°C, recombinant wild-type enzyme, with 300 mM thiodiglycol); 0.031 s-1 for diisopropyl fluorophosphate (pH 8.0, 25°C, recombinant mutant L140Y); 0.0312 s-1 for diisopropyl fluorophosphate (pH 8.0, 25°C, recombinant wild-type enzyme, with 400 mM diethanolamine); 0.0361 s-1 for diisopropyl fluorophosphate (pH 8.0, 25°C, recombinant wild-type enzyme, with 300 mM triisopropanolamine); 0.042 s-1 for diisopropyl fluorophosphate (pH 8.0, 25°C, recombinant wild-type enzyme, with 300 mM triethanolamine); 0.0477 s-1 for diisopropyl fluorophosphate (pH 8.0, 25°C, recombinant wild-type enzyme, with 400 mM triethanolamine); 0.048 s-1 for diisopropyl fluorophosphate (pH 8.0, 25°C, recombinant mutant F132Y/L140Y); 0.049 s-1 for diisopropyl fluorophosphate (pH 8.0, 25°C, recombinant mutant F132Y); 0.142 s-1 for diisopropyl fluorophosphate (pH 8.0, 25°C, recombinant mutant L140Y, with 300 mM triethanolamine); 0.182 s-1 for diisopropyl fluorophosphate (pH 8.0, 25°C, recombinant mutant F132Y, with 300 mM triethanolamine); 0.217 s-1 for diisopropyl fluorophosphate (pH 8.0, 25°C, recombinant mutant F132Y/L140Y, with 300 mM triethanolamine)
kcat/KM: 0.0031 mM-1 s-1 for diisopropyl fluorophosphate (pH 8.0, 25°C, recombinant wild-type enzyme, with 300 mM 3-amino-1-propanol); 0.0032 mM-1 s-1 for diisopropyl fluorophosphate (pH 8.0, 25°C, recombinant wild-type enzyme, with 300 mM thiodipropanol); 0.0033 mM-1 s-1 for diisopropyl fluorophosphate (pH 8.0, 25°C, recombinant wild-type enzyme, with 300 mM triethylamine); 0.0034 mM-1 s-1 for diisopropyl fluorophosphate (pH 8.0, 25°C, recombinant wild-type enzyme, with 300 mM glycerol); 0.0035 mM-1 s-1 for diisopropyl fluorophosphate (pH 8.0, 25°C, recombinant wild-type enzyme, with 300 mM diethylamine); 0.0035 mM-1 s-1 for diisopropyl fluorophosphate (pH 8.0, 25°C, recombinant wild-type enzyme, with 300 mM triethylamine and 300 mM ethanol); 0.0039 mM-1 s-1 for diisopropyl fluorophosphate (pH 8.0, 25°C, recombinant wild-type enzyme); 0.0039 mM-1 s-1 for diisopropyl fluorophosphate (pH 8.0, 25°C, recombinant wild-type enzyme, with 300 mM methanol); 0.004 mM-1 s-1 for diisopropyl fluorophosphate (pH 8.0, 25°C, recombinant wild-type enzyme, with 300 mM diethylamine and 300 mM ethanol); 0.004 mM-1 s-1 for diisopropyl fluorophosphate (pH 8.0, 25°C, recombinant wild-type enzyme, with 300 mM ethanol); 0.004 mM-1 s-1 for diisopropyl fluorophosphate (pH 8.0, 25°C, recombinant wild-type enzyme, with 300 mM ethylamine); 0.0044 mM-1 s-1 for diisopropyl fluorophosphate (pH 8.0, 25°C, recombinant wild-type enzyme, with 300 mM methylamine); 0.0045 mM-1 s-1 for diisopropyl fluorophosphate (pH 8.0, 25°C, recombinant wild-type enzyme, with 300 mM ethylamine and 300 mM ethanol); 0.0052 mM-1 s-1 for diisopropyl fluorophosphate (pH 8.0, 25°C, recombinant wild-type enzyme, with 300 mM methylamine and 300 mM ethanol); 0.0066 mM-1 s-1 for diisopropyl fluorophosphate (pH 8.0, 25°C, recombinant wild-type enzyme, with 400 mM monoethanolamine); 0.0067 mM-1 s-1 for diisopropyl fluorophosphate (pH 8.0, 25°C, recombinant wild-type enzyme, with 300 mM 1-amino-2-propanol); 0.0072 mM-1 s-1 for diisopropyl fluorophosphate (pH 8.0, 25°C, recombinant wild-type enzyme, with 300 mM 2-amino-2-methyl-1-propanol); 0.0074 mM-1 s-1 for diisopropyl fluorophosphate (pH 8.0, 25°C, recombinant wild-type enzyme, with 300 mM thiodiglycol); 0.0086 mM-1 s-1 for diisopropyl fluorophosphate (pH 8.0, 25°C, recombinant wild-type enzyme, with 300 mM triisopropanolamine); 0.0093 mM-1 s-1 for diisopropyl fluorophosphate (pH 8.0, 25°C, recombinant wild-type enzyme, with 400 mM diethanolamine); 0.0098 mM-1 s-1 for diisopropyl fluorophosphate (pH 8.0, 25°C, recombinant mutant L140Y); 0.01 mM-1 s-1 for diisopropyl fluorophosphate (pH 8.0, 25°C, recombinant wild-type enzyme, with 300 mM triethanolamine); 0.011 mM-1 s-1 for diisopropyl fluorophosphate (pH 8.0, 25°C, recombinant wild-type enzyme, with 400 mM triethanolamine); 0.0153 mM-1 s-1 for diisopropyl fluorophosphate (pH 8.0, 25°C, recombinant mutant F132Y); 0.016 mM-1 s-1 for diisopropyl fluorophosphate (pH 8.0, 25°C, recombinant mutant F132Y/L140Y); 0.032 mM-1 s-1 for diisopropyl fluorophosphate (pH 8.0, 25°C, recombinant mutant L140Y, with 300 mM triethanolamine); 0.043 mM-1 s-1 for diisopropyl fluorophosphate (pH 8.0, 25°C, recombinant mutant F132Y, with 300 mM triethanolamine); 0.054 mM-1 s-1 for diisopropyl fluorophosphate (pH 8.0, 25°C, recombinant mutant F132Y/L140Y, with 300 mM triethanolamine)
Function: the metal-substituted catalysts generates the activated water molecules that initiate nucleophilic attack on the phosphorus atom of the substrate, resulting in the cleavage of phosphoester bond and the release of leaving group
Variants: F132Y (site-directed mutagenesis, the mutant exhibits a 3fold increased activity with diisopropyl fluorophosphate compared to wild-type); F132Y/ L140Y (site-directed mutagenesis, the mutant exhibits a several folds increased activity with diisopropyl fluorophosphate compared to wild-type); L140Y (site-directed mutagenesis, the mutant exhibits a 5fold increased activity with diisopropyl fluorophosphate compared to wild-type)
pH optimum: 8 (assay at)
Temperature optimum: 25 °C (assay at)
Cloning: gene opd, recombinant expression of His6-tagged wild-type and mutant enzymes in Escherichia coli strain BL21(DE3), subcloning in Escherichia coli strain DH5alpha
Purification: recombinant His6-tagged wild-type and mutant enzymes from Escherichia coli strain BL21(DE3) by nickel affinity chromatography
Names used: cf. EC 3.1.8.1; opd; organophosphorus hydrolase